Complex: DISC1-TRAK1 complex
Species: Homo sapiens
Database: CORUM
Description: It is likely that DISC1 directly influences directional mitochondrial movement by complexing with TRAK1 and Miro1 in neurons (PMID:24092329).
Functions: mitochondrion localization
Cell line: HEK293 cells, SH-SY5Y cells
Purification: coimmunoprecipitation
Reference: PMID 24092329

Subunits (2):
- DISC1 (DISC1 scaffold protein): Disrupted in schizophrenia 1 protein
- TRAK1 (trafficking kinesin protein 1): Trafficking kinesin-binding protein 1
